Organism: Homo sapiens

Receptors in cell-cell communication lists:
1. CNR1 (Cannabinoid receptor 1): listed by MetaLinksDB; metabolite binding; score 882; metabolite activation
2. CNR2 (Cannabinoid receptor 2): listed by MetaLinksDB; metabolite activation; score 751
3. GPR55 (G protein-coupled receptor 55): listed by MetaLinksDB; metabolite activation

Ligand: O-Arachidonoyl Ethanolamine